Pathway: ubiquinone biosynthesis
Organism: Aspergillus fischeri (strain ATCC 1020 / DSM 3700 / CBS 544.65 / FGSC A1164 / JCM 1740 / NRRL 181 / WB 181) (Neosartorya fischeri)

Class: Cofactor biosynthesis

Member: Ubiquinone biosynthesis protein coq4, mitochondrial, gene coq4, UniProt A1D871, EC 4.1.1.130
  a 4-hydroxy-3-methoxy-5-(all-trans-polyprenyl)benzoate + H(+) = a 2-methoxy-6-(all-trans-polyprenyl)phenol + CO2 [RHEA:81179]
  Cofactors: Zn(2+)
  Location: Mitochondrion inner membrane; Peripheral membrane protein; Matrix side
  Evidence for the pathway: by sequence model
